Curated chemical-gene interactions, Comparative Toxicogenomics Database
Organism: Homo sapiens

The compound results in decreased activity of protein:
- ACLY, DOT1L (PMID 31150784)
- COMT (PMID 30935952)

Compound: oleacein (MeSH C578055)
